EC 1.2.1.5: aldehyde dehydrogenase [NAD(P)+] (BRENDA) (part 4 of 4)
Reaction: an aldehyde + NAD(P)+ + H2O = a carboxylate + NAD(P)H + H+

Protein in Oryza sativa: Os02g0647900 (Q0DZ46), Os11g0186200 (Q53NG8), Os09g0440300 (Q69P84), Os02g0646500 (Q6H627), Os04g0540600 (Q7XR89), Aldh2b (Q9FRX7), ALDH1a (Q9LRE9), Aldh2a (Q9LRI6) [Gao 2009]
Natural substrates and products in Oryza sativa: ALDH superfamily represents a group of enzymes that catalyze the oxidation of endogenous and exogenous aldehydes to the corresponding carboxylic acids [Gao 2009]
Cofactors in Oryza sativa: NAD+ [Gao 2009]; NADP+ [Gao 2009]
Localisation in Oryza sativa: cytosol [Gao 2009]; mitochondrion [Gao 2009]
Source tissue in Oryza sativa: leaf [Gao 2009]
Molecular weight in Oryza sativa: 52400 Da [Gao 2009]; 52500 Da [Gao 2009]; 54200 Da [Gao 2009]; 54300 Da [Gao 2009]; 54500 Da [Gao 2009]; 54600 Da [Gao 2009]; 56100 Da [Gao 2009]; 56400 Da [Gao 2009]; 58900 Da [Gao 2009]; 59300 Da [Gao 2009]; 66000 Da [Gao 2009]
Cloning in Oryza sativa: into the pGEM-T easy vector for sequencing [Gao 2009]
Names used in Oryza sativa: aldehyde dehydrogenase [Gao 2009]; ALDH1a (former name) [Gao 2009]; ALDH1b (former name) [Gao 2009]; ALDH2a (former name) [Gao 2009]; ALDH2b (former name) [Gao 2009]; ALDH7B7 (former name) [Gao 2009]; OsALDH2-1 [Gao 2009]; OsALDH2-2 [Gao 2009]; OsALDH2-3 [Gao 2009]; OsALDH2-4 [Gao 2009]; OsALDH2-5 [Gao 2009]; OsALDH22 [Gao 2009]; OsALDH3-1 [Gao 2009]; OsALDH3-2 [Gao 2009]; OsALDH3-3 [Gao 2009]; OsALDH3-4 [Gao 2009]; OsALDH3-5 [Gao 2009]; OsALDH5 [Gao 2009]; OsALDH7 [Gao 2009]; succinic semialdehyde dehydrogenase [Gao 2009]

Protein in Paraburkholderia xenovorans LB400: Bxe_A1420 (Q13WK4) [Bajns J. 2008]
Substrates and products in Paraburkholderia xenovorans LB400: benzaldehyde + NADP+ + H2O -> benzoate + NADPH + H+ [Bajns J. 2008]; formaldehyde + NADP+ + H2O -> formate + NADPH + H+ [Bajns J. 2008]; heptanal + NADP+ + H2O -> heptanoate + NADPH + H+ [Bajns J. 2008]; isovaleraldehyde + NADP+ + H2O -> isovalerate + NADPH + H+ [Bajns J. 2008]; ALDHC is preferentially active towards linear medium-chain to long-chain aldehydes as compared to branched-chain, short-chain or aromatic aldehydes. Reorientation of an extended loop (Asn478-Pro490) is responsible for the constricted structure of the substrate tunnel, with the side chain of Asn478 imposing steric restrictions on branched-chain and aromatic aldehydes. A key glycine (Gly104) positioned at the mouth of the tunnel allows for maximum tunnel depth required to bind the linear medium to long aliphatic chain of the native substrate [Bajns J. 2008]; propionaldehyde + NAD+ + H2O <=> propionate + NADH + H+ [Bajns J. 2008]; propionaldehyde + NADP+ + H2O -> propionate + NADPH + H+ [Bajns J. 2008]; valeraldehyde + NADP+ + H2O -> valerate + NADPH + H+ [Bajns J. 2008]
Cofactors in Paraburkholderia xenovorans LB400: NAD+ [Bajns J. 2008]; NADP+ (significant preference for NADP+. Cofactor selectivity is governed by a complex network of hydrogen bonds between the oxygen atoms of the 2'-phosphoryl moiety of NADP+ and a threonine/lysine pair on ALDHC) [Bajns J. 2008]
KM in Paraburkholderia xenovorans LB400: 0.04 mM for NADP+ [Bajns J. 2008]; 0.042 mM for Heptanal [Bajns J. 2008]; 0.3 mM for Valeraldehyde [Bajns J. 2008]; 0.501 mM for NAD+ [Bajns J. 2008]; 1.21 mM for propionaldehyde [Bajns J. 2008]; 1.66 mM for Isovaleraldehyde [Bajns J. 2008]; 1.9 mM for formaldehyde [Bajns J. 2008]; 4.15 mM for benzaldehyde [Bajns J. 2008]
Subunits in Paraburkholderia xenovorans LB400: dimer (gel filtration) [Bajns J. 2008]
Molecular weight in Paraburkholderia xenovorans LB400: 110000 Da (gel filtration) [Bajns J. 2008]
Crystal structure in Paraburkholderia xenovorans LB400: ALDHC in complex with NADPH bound in the cofactor binding pocket and an ordered fragment of a polyethylene glycol molecule bound in the substrate tunnel, to 1.6 A resolution. Belongs to space group P1. The ALDHC monomer comprises three distinct domains, an N-terminal cofactor (NAD/P+)-binding domain, a catalytic domain, and an oligomerization domain [Bajns J. 2008]
Cloning in Paraburkholderia xenovorans LB400: expressed as a hexa-histidine-tagged fusion in Escherichia coli BL21 Star (DE3) [Bajns J. 2008]
Purification in Paraburkholderia xenovorans LB400: to homogeneity by nickel affinity chromatography and gel filtration [Bajns J. 2008]
Names used in Paraburkholderia xenovorans LB400: aldehyde dehydrogenase [Bajns J. 2008]; ALDHC [Bajns J. 2008]; chromosomally encoded box pathway ALDH [Bajns J. 2008]

Protein in Bos taurus: studied in [Choi 1991]
Natural substrates and products in Bos taurus: the membrane bound enzyme may act as barrier when the aldehyde concentration in cytosol is high [Choi 1991]
Substrates and products in Bos taurus: 3,4-dihydroxymandelaldehyde + NAD+ + H2O -> 3,4-dihydroxyphenylmandelate + NADH + H+ [Choi 1991]; 3,4-dihydroxyphenylacetaldehyde + NAD+ -> 3,4-dihydroxyphenylacetate + NADH [Choi 1991]; 5-hydroxyindole-3-acetyldehyde + NAD+ + H2O -> 5-hydroxyindole-3-acetate + NADH + H+ [Choi 1991]; acetaldehyde + NAD+ + H2O -> acetate + NADH + H+ [Choi 1991]; an aldehyde + NADP+ + H2O <=> a carboxylate + NADPH + H+ [Choi 1991]; indole-3-acetaldehyde + NAD+ + H2O -> indole-3-acetate + NADH + H+ [Choi 1991]; propanal + NAD+ + H2O -> propionate + NADH + H+ [Choi 1991]
KM in Bos taurus: 0.15 mM for 5-hydroxyindole-3-acetaldehyde (reaction with NAD+) [Choi 1991]; 0.39 mM for 3,4-dihydroxyphenyl acetaldehyde (reaction with NAD+) [Choi 1991]; 0.43 mM for NAD+ (reaction with propanal) [Choi 1991]; 0.5 mM for Indole-3-acetaldehyde (reaction with NAD+) [Choi 1991]; 0.61 mM for 3,4-dihydroxyphenyl benzaldehyde (reaction with NAD+) [Choi 1991]; 2 mM for propanal (reaction with NAD+) [Choi 1991]; 6.25 mM for NADP+ (reaction with propanal) [Choi 1991]; 6.58 mM for acetaldehyde (reaction with NAD+) [Choi 1991]
Specific activity in Bos taurus: 18.92 µmol/min/mg [Choi 1991]
Localisation in Bos taurus: mitochondrion (membrane) [Choi 1991]
Source tissue in Bos taurus: telencephalon [Choi 1991]
Post-translational modification in Bos taurus: glycoprotein [Choi 1991]
Subunits in Bos taurus: tetramer (4 * 61000, SDS-PAGE) [Choi 1991]
Molecular weight in Bos taurus: 61000 Da (4 * 61000, SDS-PAGE) [Choi 1991]; 250000 Da (gel filtration) [Choi 1991]
pH optimum in Bos taurus: 9-9.5 [Choi 1991]
Purification in Bos taurus: partial [Choi 1991]

Protein in Cupriavidus necator: studied in [Schraeder 2001]
Natural substrates and products in Cupriavidus necator: enzyme is induced during growth on tetrahydrofurfuryl alcohol [Schraeder 2001]
Substrates and products in Cupriavidus necator: acetaldehyde + NAD+ + H2O -> acetate + NADH + H+ [Schraeder 2001]; acetaldehyde + NADP+ + H2O -> acetate + NADPH + H+ [Schraeder 2001]; furfuryl aldehyde + NAD+ + H2O -> 2-furancarboxylate + NADH + H+ (4% of the activity with acetaldehyde) [Schraeder 2001]; n-butanal + NAD+ + H2O -> butanoate + NADH + H+ (62% of the activity with acetaldehyde) [Schraeder 2001]; n-pentanal + NAD+ + H2O -> n-pentanoate + NADH + H+ (55% of the activity with acetaldehyde) [Schraeder 2001]; propanal + NAD+ + H2O -> propionate + NADH + H+ (88% of the activity with acetaldehyde) [Schraeder 2001]
Inhibitors (-) in Cupriavidus necator: acetaldehyde (strong substrate inhibition) [Schraeder 2001]; pentanal (extremely strong substrate inhibition) [Schraeder 2001]
Ki in Cupriavidus necator: 6.9 mM for acetaldehyde [Schraeder 2001]
KM in Cupriavidus necator: 1.7 mM for acetaldehyde [Schraeder 2001]
Subunits in Cupriavidus necator: dimer (2 * 52000, SDS-PAGE) [Schraeder 2001]; dimer (2 * 49500, MALDI-MS) [Schraeder 2001]
Molecular weight in Cupriavidus necator: 49500 Da (2 * 49500, MALDI-MS) [Schraeder 2001]; 52000 Da (2 * 52000, SDS-PAGE) [Schraeder 2001]; 100000 Da (non-denaturing PAGE, gel filtration) [Schraeder 2001]
pH optimum in Cupriavidus necator: 7.5-8 [Schraeder 2001]
Storage in Cupriavidus necator: -20°C, 20 mM Tris-HCl, pH 7.5, 1 mM dithiothreitol, 2 mM EDTA, stable [Schraeder 2001]
Purification in Cupriavidus necator: AlDH4 [Schraeder 2001]

Protein in Lupinus angustifolius: narrow-leafed lupin [Jimenez-Lopez 2016]
Natural substrates and products in Lupinus angustifolius: 3-chloroallylaldehyde + NAD+ + H2O -> ? + NADH + H+ [Jimenez-Lopez 2016]; 3-chloroallylaldehyde + NADP+ + H2O -> ? + NADPH + H+ [Jimenez-Lopez 2016]
Cofactors in Lupinus angustifolius: NAD+ [Jimenez-Lopez 2016]; NADP+ [Jimenez-Lopez 2016]
Localisation in Lupinus angustifolius: chloroplast (isoform ALDH3I1) [Jimenez-Lopez 2016]; Golgi apparatus (isoform ALDH3H1) [Jimenez-Lopez 2016]; membrane (isoforms ALDH3F1 and ALDH3H1) [Jimenez-Lopez 2016]; plastid (isoforms ALDH3I1 and ALDH3H1) [Jimenez-Lopez 2016]; vacuole (isoform ALDH3H1) [Jimenez-Lopez 2016]
Names used in Lupinus angustifolius: ALDH3F1 (isoform) [Jimenez-Lopez 2016]; ALDH3H1 (isoform) [Jimenez-Lopez 2016]; ALDH3I1 (isoform) [Jimenez-Lopez 2016]

Protein in Klebsiella pneumoniae: studied in [Zhou 2013]
Substrates and products in Klebsiella pneumoniae: 3-hydroxypropionaldehyde + NAD+ + H2O -> 3-hydroxypropanoate + NADH + 2 H+ [Zhou 2013]
Cofactors in Klebsiella pneumoniae: NAD+ [Zhou 2013]; NADP+ [Zhou 2013]
Specific activity in Klebsiella pneumoniae: 1.48 µmol/min/mg (recombinant enzyme, using 3-hydroxypropionaldehyde and NAD+ as substrates, at pH 8.0 and 37°C) [Zhou 2013]
Application in Klebsiella pneumoniae: synthesis (titer and yield of 3-hydroxypropionic acid are improved to 54.7 mmol/l and 67% (mol/mol), respectively, when an ALDH gene (puuC) from Klebsiella pneumoniae is overexpressed in Pseudomonas denitrificans strain ATCC 13867) [Zhou 2013]
Names used in Klebsiella pneumoniae: ALDH [Zhou 2013]; NAD(P)(+)-dependent aldehyde dehydrogenase [Zhou 2013]; PuuC [Zhou 2013]

Protein in Zea mays: subspecies Zea mays mays [Zhou 2012]
Cofactors in Zea mays: NAD+ [Zhou 2012]; NADP+ [Zhou 2012]
Function in Zea mays: physiological function (ALDH9, ALDH13, and ALDH17 genes involve the function of drought stress, acid tolerance, and pathogens infection) [Zhou 2012]
Expression in Zea mays: down-regulated (jasmonate treatment represses ALDH9 and ALDH13 gene expression) [Zhou 2012]; up-regulated (isoform ALDH9, ALDH13 and ALDH17 gene expressions are induced by salt stresses) [Zhou 2012]
Names used in Zea mays: ALDH13 (isoform) [Zhou 2012]; ALDH17 (isoform) [Zhou 2012]; ALDH9 (isoform) [Zhou 2012]

Protein in Cupriavidus necator Bo: studied in [Schraeder 2001]
Natural substrates and products in Cupriavidus necator Bo: enzyme is induced during growth on tetrahydrofurfuryl alcohol [Schraeder 2001]
Substrates and products in Cupriavidus necator Bo: acetaldehyde + NAD+ + H2O -> acetate + NADH + H+ [Schraeder 2001]; acetaldehyde + NADP+ + H2O -> acetate + NADPH + H+ [Schraeder 2001]; furfuryl aldehyde + NAD+ + H2O -> 2-furancarboxylate + NADH + H+ (4% of the activity with acetaldehyde) [Schraeder 2001]; propanal + NAD+ + H2O -> propionate + NADH + H+ (88% of the activity with acetaldehyde) [Schraeder 2001]

Protein in Sphingopyxis macrogoltabida 103: studied in [Ohta 2005]
Natural substrates and products in Sphingopyxis macrogoltabida 103: an aldehyde + NAD(P)+ + H2O -> an acid + NAD(P)H + H+ [Ohta 2005]
Substrates and products in Sphingopyxis macrogoltabida 103: acetaldehyde + NADP+ + H2O -> acetate + NADPH + H+ [Ohta 2005]; formaldehyde + NADP+ + H2O -> formate + NADPH + H+ [Ohta 2005]; n-butanal + NADP+ + H2O -> n-butanoate + NADPH + H+ [Ohta 2005]; n-decanal + NADP+ + H2O -> n-decanoate + NADPH + H+ [Ohta 2005]

Protein in Sulfurisphaera tokodaii 7: ST0064 (Q976X5) [Liu 2013]
Substrates and products in Sulfurisphaera tokodaii 7: acetaldehyde + NAD+ + H2O -> acetate + NADH + H+ (kcat/KM for NAD+ with acetaldehyde as cosubstrate is 2.5fold higher compared to NADP+) [Liu 2013]; benzaldehyde + NAD+ + H2O -> benzoate + NADH + H+ (35.5% of the activity compared to acetaldehyde) [Liu 2013]; butyraldehyde + NAD+ + H2O -> butyrate + NADH + H+ (48.15% of the activity compared to acetaldehyde) [Liu 2013]; no activity with methanol or ethanol [Liu 2013]; propionaldehyde + NAD+ + H2O -> propionate + NADH + H+ (56.22% of the activity compared to acetaldehyde) [Liu 2013]

Protein in Bacillus cereus ATCC 10876: A0A150BLG9 [Ngo 2013, Hong 2016]
Substrates and products in Bacillus cereus ATCC 10876: acetaldehyde + NAD+ + H2O -> acetate + NADH + H+ [Hong 2016]; all-trans-retinal + NAD+ + H2O -> all-trans-retinoic acid + NADH + H+ [Hong 2016]; all-trans-retinal + NADP+ + H2O -> all-trans-retinol + NADPH + H+ [Hong 2016]; benzaldehyde + NAD+ + H2O -> benzoate + NADH + H+ [Hong 2016]; no activity with 9-cis-retinal and 13-cis-retinal [Hong 2016]

Protein in Bacillus licheniformis ATCC 14580: studied in [Lo 2010]
Substrates and products in Bacillus licheniformis ATCC 14580: isovaleraldehyde + NADP+ -> isovalerate + NADPH + H+ [Lo 2010]; no activity with formaldehyde and benzaldehyde [Lo 2010]; propionaldehyde + NAD+ + H2O -> propionate + NADH + H+ (best substrate combination) [Lo 2010]; propionaldehyde + NADP+ + H2O -> propionate + NADPH + H+ [Lo 2010]; valeraldehyde + NADP+ -> valerate + NADPH + H+ [Lo 2010]

Protein in Saccharomyces cerevisiae ATCC 204508: ALD4 (P46367) [Zhang 2020]
Natural substrates and products in Saccharomyces cerevisiae ATCC 204508: acetaldehyde + NAD+ + H2O -> acetate + NADH + H+ [Zhang 2020]; acetaldehyde + NADP+ + H2O -> acetate + NADPH + H+ [Zhang 2020]
Substrates and products in Saccharomyces cerevisiae ATCC 204508: acetaldehyde + NAD+ + H2O -> acetate + NADH + H+ [Zhang 2020]; acetaldehyde + NADP+ + H2O -> acetate + NADPH + H+ [Zhang 2020]

Protein in Lacticaseibacillus casei BL23: studied in [Maestre 2008]
Substrates and products in Lacticaseibacillus casei BL23: iol operon is involved in myo-inositol catabolism [Maestre 2008]
Names used in Lacticaseibacillus casei BL23: MI dehydrogenase [Maestre 2008]; myo-inositol dehydrogenase [Maestre 2008]

Protein in Sulfurisphaera tokodaii DSM 16993: ST0064 (Q976X5) [Gonzalez-Segura 2015]
Natural substrates and products in Sulfurisphaera tokodaii DSM 16993: an aldehyde + NAD+ + H2O -> a carboxylate + NADH + H+ [Gonzalez-Segura 2015]; an aldehyde + NADP+ + H2O -> a carboxylate + NADPH + H+ [Gonzalez-Segura 2015]

Protein in Paraburkholderia xenovorans: Bxe_A1420 (Q13WK4) [Bajns J. 2008]
Substrates and products in Paraburkholderia xenovorans: propionaldehyde + NAD+ + H2O -> propionate + NADH + H+ [Bajns J. 2008]

Protein in Klebsiella pneumoniae DSM 2026: studied in [Zhou 2013]
Substrates and products in Klebsiella pneumoniae DSM 2026: 3-hydroxypropionaldehyde + NAD+ + H2O -> 3-hydroxypropanoate + NADH + 2 H+ [Zhou 2013]

References:
[Choi 1991] Choi, S.D.; Joo, C.N. Purification and characterization of the bovine cerebral mitochondrial aldehyde dehydrogenase (1991), Korean Biochem. J., 24, 224-230.
[Schraeder 2001] Schraeder, T.; Zernt, G.; Andreesen, J.R. NAD(P)-dependent aldehyde dehydrogenase induced during growth of Ralstonia eutropha strain Bo on tetrahydrofurfuryl alcohol (2001), J. Bacteriol., 183, 7408-7411.
[Ohta 2005] Ohta, T.; Tani, A.; Kimbara, K.; Kawai, F. A novel nicotinoprotein aldehyde dehydrogenase involved in polyethylene glycol degradation (2005), Appl. Microbiol. Biotechnol., 68, 639-646.
[Maestre 2008] Maestre, O.; Garcia-Martinez, T.; Peinado, R.A.; Mauricio, J.C. Effects of ADH2 overexpression in Saccharomyces bayanus during alcoholic fermentation (2008), Appl. Environ. Microbiol., 74, 702-707.
[Bajns J. 2008] Bajns J., Boulanger MJ. Structural and biochemical characterization of a novel aldehyde dehydrogenase encoded by the benzoate oxidation pathway in Burkholderia xenovorans LB400 (2008), J. Mol. Biol., 379, 597-608.
[Gao 2009] Gao, C.; Han, B. Evolutionary and expression study of the aldehyde dehydrogenase (ALDH) gene superfamily in rice (Oryza sativa) (2009), Gene, 431, 86-94.
[Liu 2013] Liu, T.; Hao, L.; Wang, R.; Liu, B. Molecular characterization of a thermostable aldehyde dehydrogenase (ALDH) from the hyperthermophilic archaeon Sulfolobus tokodaii strain 7 (2013), Extremophiles, 17, 181-190.
[Ngo 2013] Ngo, H.P.; Hong, S.H.; Oh, D.K.; Kang, L.W. Expression, crystallization and preliminary X-ray crystallographic analysis of aldehyde dehydrogenase (ALDH) from Bacillus cereus (2013), Acta Crystallogr. Sect. F, 69, 528-531.
[Zhou 2013] Zhou, S.; Catherine, C.; Rathnasingh, C.; Somasundar, A.; Park, S. Production of 3-hydroxypropionic acid from glycerol by recombinant Pseudomonas denitrificans (2013), Biotechnol. Bioeng., 110, 3177-3187.
[Zhou 2012] Zhou, M.L.; Zhang, Q.; Zhou, M.; Qi, L.P.; Yang, X.B.; Zhang, K.X.; Pang, J.F.; Zhu, X.M.; Shao, J.R.; Tang, Y.X.; Wu, Y.M. Aldehyde dehydrogenase protein superfamily in maize (2012), Funct. Integr. Genomics, 12, 683-691.
[Lo 2010] Lo, H.F.; Chen, Y.J. Gene cloning and biochemical characterization of a NAD(P)+ -dependent aldehyde dehydrogenase from Bacillus licheniformis (2010), Mol. Biotechnol., 46, 157-167.
[Hong 2016] Hong, S.H.; Ngo, H.P.; Nam, H.K.; Kim, K.R.; Kang, L.W.; Oh, D.K. Alternative biotransformation of retinal to retinoic acid or retinol by an aldehyde dehydrogenase from Bacillus cereus (2016), Appl. Environ. Microbiol., 82, 3940-3946.
[Gonzalez-Segura 2015] Gonzalez-Segura, L.; Riveros-Rosas, H.; Julian-Sanchez, A.; Munoz-Clares, R.A. Residues that influence coenzyme preference in the aldehyde dehydrogenases (2015), Chem. Biol. Interact., 234, 59-74.
[Jimenez-Lopez 2016] Jimenez-Lopez, J. Narrow-leafed lupin (Lupinus angustifolius L.) functional identification and characterization of the aldehyde dehydrogenase (ALDH) gene superfamily (2016), Plant Gene, 6, 67-76.
[Zhang 2020] Zhang, Y.; Wang, M.; Lin, H. A regulatory cysteine residue mediates reversible inactivation of NAD+-dependent aldehyde dehydrogenases to promote oxidative stress response (2020), ACS Chem. Biol., 15, 28-32 .